Biosynthesis of chanoclavine I, Agroclavine I, ergonovine, lysergic acid amide and 2 more in Periglandula ipomoeae lasaF13

Organism: Periglandula ipomoeae lasaF13 (NCBI taxon 1037530)
Biosynthetic class: NRPS, Type III
Locus: JN182229.1. Evidence linking the locus to the compound: Correlation of genomic and metabolomic data [doi:10.1371/journal.pgen.1003323]
Annotation: completeness unknown, quality high, entry pending.

Compounds
chanoclavine I: also called chanoclavine-I, chanoclavine; C16H20N2O, 256.1576 Da; class Terpenoid-alkaloid, Tryptophan-derived; SMILES C/C(=C\[C@H]1[C@@H](CC2=CNC3=CC=CC1=C23)NC)/CO; structure evidence: Mass spectrometry [doi:10.1371/journal.pgen.1003323]; database ids pubchem:5281381, chebi:3576
Agroclavine I: also called agroclavine, agroclavine-I; C16H18N2, 238.1470 Da; class Terpenoid-alkaloid, Tryptophan-derived; SMILES CC1=C[C@@H]2[C@@H](CC3=CNC4=CC=CC2=C34)N(C1)C; structure evidence: Mass spectrometry [doi:10.1371/journal.pgen.1003323]; database ids npatlas:NPA012491
ergonovine: also called ergometrine; C19H23N3O2, 325.1790 Da; class Terpenoid-alkaloid, Tryptophan-derived; SMILES C[C@@H](CO)NC(=O)[C@H]1CN([C@@H]2CC3=CNC4=CC=CC(=C34)C2=C1)C; structure evidence: Mass spectrometry [doi:10.1371/journal.pgen.1003323]; database ids pubchem:443884
lysergic acid amide: also called lysergamide, D-lysergic acid amide, ergine; C16H17N3O, 267.1372 Da; class Terpenoid-alkaloid, Tryptophan-derived; SMILES CN1C[C@@H](C=C2[C@H]1CC3=CNC4=CC=CC2=C34)C(=O)N; structure evidence: Mass spectrometry [doi:10.1371/journal.pgen.1003323]; database ids pubchem:442072
lysergic acid alpha-hydroxyethylamide: also called lysergic acid hydroxyethylamide; C18H21N3O2, 311.1634 Da; class Terpenoid-alkaloid, Tryptophan-derived; SMILES CC(NC(=O)[C@H]1CN([C@@H]2CC3=CNC4=CC=CC(=C34)C2=C1)C)O; structure evidence: Mass spectrometry [doi:10.1371/journal.pgen.1003323]; database ids pubchem:134553
Ergobalansine: C28H35N5O5, 521.2638 Da; class Terpenoid-alkaloid, Tryptophan-derived; SMILES C[C@H]1[C@]2(N([C@H](C(=O)N1)CC(C)C)C(=O)[C@](O2)(C)NC(=O)[C@H]3CN([C@@H]4CC5=CNC6=CC=CC(=C56)C4=C3)C)O; structure evidence: Mass spectrometry [doi:10.1371/journal.pgen.1003323]; database ids npatlas:NPA010264

Genes, in cluster order
lpsA (AEV21218.1; 3540 aa, - strand): lysergyl peptide synthetase subunit 1 LPS1. predicted role: biosynthetic; domain order AMP-binding - PCP - Condensation_DCL - AMP-binding - PCP - Condensation_DCL - AMP-binding - PP-binding - Condensation_DCL
easH (AEV21219.1; 307 aa, + strand): putative oxygenase. predicted role: biosynthetic, additional; domains PhyH
easO (AEV21220.2; 554 aa, - strand): putative FAD-containing monooxygenase. predicted role: other
dmaW (AEV21221.1; 456 aa, - strand): dimethylallyl tryptophan synthase. predicted role: biosynthetic; domains dmat; EC 2.5.1.34
easG (AEV21222.1; 289 aa, + strand): agroclavine dehydrogenase. predicted role: other
easF (AEV21223.1; 344 aa, - strand): dimethylallyltryptophan N-methyltransferase
easE (AEV21224.1; 600 aa, - strand): chanoclavine-I synthase oxidoreductase protein. predicted role: biosynthetic, additional
easD (AEV21225.1; 261 aa, + strand): chanoclavine-I dehydrogenase. predicted role: biosynthetic, additional; domain order PKS_KR
easC (AEV21226.1; 476 aa, + strand): chanoclavine synthase catalase protein
cloA (AEV21227.1; 506 aa, + strand): elymoclavine monooxygenase. predicted role: biosynthetic, additional; domains p450
lpsB (AEV21228.1; 1307 aa, - strand): lysergyl peptide synthetase subunit 2 LPS2. predicted role: biosynthetic; domain order AMP-binding - PCP - Cglyc
easA (AEV21229.1; 380 aa, + strand): chanoclavine-I aldehyde oxidoreductase. predicted role: biosynthetic, additional
lpsC (AEV21230.1; 1787 aa, + strand): lysergyl peptide synthetase subunit 3 LPS3. predicted role: biosynthetic; domain order AMP-binding - PCP - Condensation_DCL - NAD_binding_4
easP (AEV21231.2; 338 aa, - strand): putative alpha/beta hydrolase fold protein

Enzyme order: lpsA => ergopeptine [doi:10.1371/journal.pgen.1003323]

References: doi:10.1371/journal.pgen.1003323